Organism: Halobacteriales
Source: RegPrecise 3
Regulator type: Transcription factor
Regulation mode: repressor
Genomes: Halobacterium sp. NRC-1 (3 genes); Haloarcula marismortui ATCC 43049 (6 genes); Haloferax volcanii DS2 (2 genes); Natronomonas pharaonis DSM 2160 (4 genes); Haloquadratum walsbyi DSM 16790 (3 genes); Halorubrum lacusprofundi ATCC 49239 (1 genes); Halobacterium salinarum R1 (3 genes); Halomicrobium mukohataei DSM 12286 (2 genes); Halorhabdus utahensis DSM 12940 (5 genes); Haloterrigena turkmenica DSM 5511 (2 genes); Natrialba magadii ATCC 43099 (3 genes)
Most common sites: TAATTATCTAGTTGTAC, GTACCATGTAGTGGTAT, TTATTATCTAGTGGTAT, GTATCACTAAGTAATTG, TTATAACTTGGTAGTAT, GTATAACCTAGTGATTA

Regulated gene orthologs, most conserved first:
- thi4 (Thiazole biosynthetic enzyme Thi4): 11 of 11 genomes (VNG2604Gm, rrnAC1782, HVO_0665, NP5174A, HQ1276A, Hlac_2980, OE4651F, Hmuk_0002, Huta_2718, Htur_1462, Nmag_2419)
- thiC (Thiamin biosynthesis protein ThiC): 9 of 11 genomes (VNG0715G, rrnAC1182, HVO_2154, NP2210A, OE2057F, Hmuk_2297, Huta_2472, Htur_1332, Nmag_2593)
- tenA1 (Thiaminase II (EC 3.5.99.2)): 5 of 11 genomes (rrnAC1765, NP4082A, HQ2369A, Huta_0684, Nmag_0869)
- tenA2 (Thiaminase II (EC 3.5.99.2)): 3 of 11 genomes (rrnAC1767, NP4080A, Huta_0685)
- thiV (Predicted thiamin transporter ThiV, SSS family): 3 of 11 genomes (rrnAC1769, HQ2370A, Huta_0686)
- thiDN (Phosphomethylpyrimidine kinase (EC 2.7.4.7) / Thiamin-phosphate synthase ThiN (EC 2.5.1.3)): 2 of 11 genomes (VNG2606G, OE4654F)
- thiR2 (Predicted thiamin repressor ThiR, Xre family): 1 of 11 genomes (rrnAC1764)

Regulog: ThiR - Halobacteriales
Biological process: Thiamine transport; Thiamine biosynthesis
Effector: Thiamine phosphate
Regulator family: [Other]
